Organism: Cupriavidus taiwanensis (strain DSM 17343 / BCRC 17206 / CCUG 44338 / CIP 107171 / LMG 19424 / R1) (Ralstonia taiwanensis (strain LMG 19424))

Sub-pathway: malonyl-CoA from acetyl-CoA
Step 1 of 1: Acetyl-coenzyme A carboxylase carboxyl transferase subunit alpha, gene accA (RALTA_A1201), UniProt B3R4D3, EC 2.1.3.15
  N(6)-carboxybiotinyl-L-lysyl-[protein] + acetyl-CoA = N(6)-biotinyl-L-lysyl-[protein] + malonyl-CoA [RHEA:54728]
  Location: Cytoplasm
  Function: Component of the acetyl coenzyme A carboxylase (ACC) complex. First, biotin carboxylase catalyzes the carboxylation of biotin on its carrier protein (BCCP) and then the CO(2) group is transferred by the carboxyltransferase to acetyl-CoA to form malonyl-CoA.
  Evidence for the pathway: by sequence model
Step 1 of 1: Acetyl-coenzyme A carboxylase carboxyl transferase subunit beta, gene accD (RALTA_A2109), UniProt B3R112, EC 2.1.3.15
  N(6)-carboxybiotinyl-L-lysyl-[protein] + acetyl-CoA = N(6)-biotinyl-L-lysyl-[protein] + malonyl-CoA [RHEA:54728]
  Cofactors: Zn(2+)
  Location: Cytoplasm
  Function: Component of the acetyl coenzyme A carboxylase (ACC) complex. Biotin carboxylase (BC) catalyzes the carboxylation of biotin on its carrier protein (BCCP) and then the CO(2) group is transferred by the transcarboxylase to acetyl-CoA to form malonyl-CoA.
  Evidence for the pathway: by sequence model

Pathway: malonyl-CoA biosynthesis (lipid metabolism) in Cupriavidus taiwanensis (strain DSM 17343 / BCRC 17206 / CCUG 44338 / CIP 107171 / LMG 19424 / R1) (Ralstonia taiwanensis (strain LMG 19424)).
